CYTH2 (cytohesin 2)
Signalling relations curated in SPIKE. Organism: Homo sapiens.

Interacts with: APC (Y2H) [PMID 20936779]; ARF1 (IP) [PMID 16189514]; ARRB1 (IP) [PMID 16189514]; ARRB2 (IP) [PMID 16189514]; CCDC120 (Y2H) [PMID 16189514, 17145710]; ATP6V0A2 (Y2H) [PMID 16415858, 17145710]; ARF6 (IP) [PMID 16189514]; GRB2 [PMID 17474147]; SFN [PMID 15778465]; TRIM23 (IP) [PMID 16189514]